Targets of CDC4
Saccharomyces cerevisiae S288C, Saccharomyces Genome Database

Regulator gene: YFL009W, SCF ubiquitin ligase complex subunit CDC4

Repressed targets (1):
- CSE4 (YKL049C), centromeric DNA-binding histone H3-like protein CSE4: Western blot, mitotic G1 phase; Western blot, mitotic M phase; Western blot, mitotic S phase; co-immunoprecipitation
